Rrf2 family transcriptional regulator, repressor of oqxAB
KEGG ortholog K19587
Symbol: oqxR

Functional classification:
* KEGG Orthology (KO) > Brite Hierarchies > Protein families: genetic information processing > Transcription factors
* Transcription factors > Prokaryotic type > Helix-turn-helix > Rrf2 family

References:
* Veleba M et al. Characterization of RarA, a novel AraC family multidrug resistance regulator in Klebsiella pneumoniae. Antimicrob Agents Chemother 56:4450-8 (2012) PMID:22644028
* Bialek-Davenet S et al. Differential contribution of AcrAB and OqxAB efflux pumps to multidrug resistance and virulence in Klebsiella pneumoniae. J Antimicrob Chemother 70:81-8 (2015) PMID:25193085
